A drug group

Class:
  Cardiovascular agent
  DG01653  Antiarrhythmics
  DG01806  Class II antiarrhythmic agent
  DG01466  Adrenergic receptor antagonist
  DG01464  beta-Adrenergic receptor antagonist
  DG01461  beta1-Adrenergic receptor antagonist
  DG01462  beta2-Adrenergic receptor antagonist
  DG01463  beta3-Adrenergic receptor antagonist
  Metabolizing enzyme substrate
  DG01892  CYP1A2 substrate
  DG01639  CYP2C19 substrate
  DG01644  CYP2D6 substrate

Name of this drug group: Propranolol
KEGG drug group DG00305

Members:
  D08443  Propranolol (INN)
  D00483  Propranolol hydrochloride (JP17/USP)  <JP/US>

Comment:
  ATC code: C07AA05
